# probable transcriptional regulator (sfa3, PA2359)

Organism: Pseudomonas aeruginosa PAO1
Location: Cytoplasmic
General function: regulation of transcription, DNA-templated
Specific function: transcription factor binding, ATP binding, DNA binding

## Gene Ontology
Function: transcription factor binding; ATP binding; DNA binding
Process: regulation of transcription, DNA-templated